Organism: Escherichia coli K-12 MG1655
General function: plasma membrane

Gene Ontology:
Function: integral component of membrane; plasma membrane

Protein: Protein AaeX (aaeX, b3242, UniProt P46478)